Methicillin
KEGG drug group DG02500

[Class]
Antibacterial
DG01779  beta-Lactamase resistant penicillin

[Members]
C07177  Methicillin
D02196  Methicillin sodium (USAN); Meticillin sodium (JAN)

[Comment]
ATC code: J01CF03
